MNXR146311: L-rhamnose transport via diffusion (extracellular to periplasm)

Reaction: L-rhamnopyranose (MNXM1364300) [side 1] = L-rhamnopyranose (MNXM1364300) [side 2]
Mass and charge balanced. Transport between compartments.

The same reaction in each source database:
- ModelSEED rxn09229 (L-rhamnose transport via diffusion (extracellular to periplasm); L-rhamnose transport via diffusion; RMNtex): L-Rhamnose [inside] = L-Rhamnose [outside]
- VMH RMNtex: L-Rhamnose [extracellular] => L-Rhamnose [periplasm]
